MNXR186087: reaction in the MetaNetX namespace

Reaction: (31R)-8,12-diethylbacteriochlorophyllide e + (2E,6E)-farnesyl diphosphate + H(+) = (31R)-8,12-diethylbacteriochlorophyll e + diphosphate
Mass and charge balanced.

The same reaction in each source database:
- ModelSEED rxn45074: Farnesyldiphosphate + (31R)-8,12-diethylbacteriochlorophyllide e = PPi + (31R)-8,12-diethylbacteriochlorophyll e
